Action of HDACi on immune cells
Advances of HDAC inhibitors in tumor therapy: potential applications through immune modulation. Jiaqi Tian, et al. Front Oncol. 2025;15(NA). PMC12245688, F2

Mechanism of action of HDACi on immune cells. ECM: HDACi promotes ECM reduction. Macrophage: HDACi promotes M1 macrophage polarization and inhibits M2 macrophage polarization. T cell: HDACi activates the Wnt/β-catenin signaling pathway, promotes cytokine release, and reduces the number of Tregs. B cell: HDACi promotes the reduction of autoreactive B cells, maintains the number of memory B cells, and promotes apoptosis of malignant B cells in B-cell lymphoma. NK cell, HDACi enhances cytotoxicity and promotes cell proliferation. DC, HDACi inhibits the release of cytokines by dendritic cells and suppresses their antigen-presenting capacity by downregulating the NF-κB signaling pathway

Automatic matches of the figure's words to Homo sapiens gene names (unchecked): VEGFA, ARG1, COL1A1, TCF4, LEF1, UBE2C, BCL6, PDCD4
